alpha-D-Rha4NFo-(1->2)-alpha-D-Rha4NFo-(1->3)-alpha-D-Man-(1->3)-alpha-D-Man-(1->3)-beta-D-QuiNAc-PP-Und (cpd47239) in ModelSEED biochemistry

formula C89H145N3O29P2, charge -2, mass 1783.075; SMILES CC(=O)N[C@H]1[C@@H](OP(=O)([O-])OP(=O)([O-])OC/C=C(/C)CC/C=C(/C)CC/C=C(/C)CC/C=C(/C)CC/C=C(/C)CC/C=C(/C)CC/C=C(/C)CC/C=C(/C)CC/C=C(\C)CC/C=C(\C)CCC=C(C)C)O[C@H](C)[C@@H](O)[C@@H]1O[C@H]1O[C@H](CO)[C@@H](O)[C@H](O[C@H]2O[C@H](CO)[C@@H](O)[C@H](O[C@H]3O[C@H](C)[C@@H](NC=O)[C@H](O)[C@@H]3O[C@H]3O[C@H](C)[C@@H](NC=O)[C@H](O)[C@@H]3O)[C@@H]2O)[C@@H]1O; InChIKey QVXLMQVTEBOFGS-BKTCIITKSA-L

Synonyms: N-formyl-alpha-D-perosaminyl-(1->2)-N-formyl-alpha-D-perosaminyl-(1->3)-alpha-D-mannosyl-(1->3)-alpha-D-mannosyl-(1->3)-N-acetyl-alpha-D-quinovosaminyl-diphospho-ditrans,octacis-undecaprenol

MetaCyc CPD2B4Q-9

Formed in:
- GDP-N-formyl-alpha-D-perosamine + alpha-D-Rha4NFo-(1->3)-alpha-D-Man-(1->3)-alpha-D-Man-(1->3)-beta-D-QuiNAc-PP-Und <=> GDP + H+ + alpha-D-Rha4NFo-(1->2)-alpha-D-Rha4NFo-(1->3)-alpha-D-Man-(1->3)-alpha-D-Man-(1->3)-beta-D-QuiNAc-PP-Und (rxn57423)
Consumed in:
- GDP-N-formyl-alpha-D-perosamine + alpha-D-Rha4NFo-(1->2)-alpha-D-Rha4NFo-(1->3)-alpha-D-Man-(1->3)-alpha-D-Man-(1->3)-beta-D-QuiNAc-PP-Und <=> GDP + H+ + Brucella abortus O antigen (A form) (rxn59204)